Variant: PGAP2 deficiency
KEGG variant 27315v1, Homo sapiens
Type: Loss of function
Gene: PGAP2  post-GPI attachment to proteins 2

## Variations
- mutations; OmimVar: 615187

## Networks
- GPI-anchor biosynthesis (nt06018)

## Diseases
- Hyperphosphatasia with mental retardation syndrome (H01488)

## References
- Krawitz PM et al. PGAP2 mutations, affecting the GPI-anchor-synthesis pathway, cause hyperphosphatasia with mental retardation syndrome. Am J Hum Genet 92:584-9 (2013) PMID:23561847
